One subsystem of Ankrah2021 - Genome scale metabolic model of Drosophila gut microbe Lactobacillus brevis (BioModels MODEL2002040005), a genome-scale metabolic model of Levilactobacillus brevis: 2 reactions and 2 genes.

1. Asparagine synthase (glutamine-hydrolysing), EC 6.3.5.4
   L-Aspartate + ATP + L-Glutamine + H2O -> AMP + L-Asparagine + L-Glutamate + H+ + Diphosphate  (cytoplasm)
   Genes: LbDm2_2648 or LbDm2_2648

2. Asparagine synthetase, EC 6.3.1.1
   L-Aspartate + ATP + Ammonium -> AMP + L-Asparagine + H+ + Diphosphate  (cytoplasm)
   Genes: LbDm2_2681

Subsystem: Asparagine biosynthesis